Pathway: tRNA-queuosine biosynthesis
Organism: Idiomarina loihiensis (strain ATCC BAA-735 / DSM 15497 / L2-TR)

Class: tRNA modification

Member: S-adenosylmethionine:tRNA ribosyltransferase-isomerase, gene queA (IL2206), UniProt Q5QVL1, EC 2.4.99.17
  7-aminomethyl-7-carbaguanosine(34) in tRNA + S-adenosyl-L-methionine = epoxyqueuosine(34) in tRNA + adenine + L-methionine + 2 H(+) [RHEA:32155]
  Location: Cytoplasm
  Evidence for the pathway: by sequence model
Member: NADPH-dependent 7-cyano-7-deazaguanine reductase, gene queF (IL0855), UniProt Q5QW08, EC 1.7.1.13
  7-aminomethyl-7-carbaguanine + 2 NADP(+) = 7-cyano-7-carbaguanine + 2 NADPH + 3 H(+) [RHEA:13409]
  Location: Cytoplasm
  Evidence for the pathway: by sequence model
Member: Queuine tRNA-ribosyltransferase, gene tgt (IL2205), UniProt Q5QVL2, EC 2.4.2.29
  7-aminomethyl-7-carbaguanine + guanosine(34) in tRNA = 7-aminomethyl-7-carbaguanosine(34) in tRNA + guanine [RHEA:24104]
  Cofactors: Zn(2+)
  Function: Catalyzes the base-exchange of a guanine (G) residue with the queuine precursor 7-aminomethyl-7-deazaguanine (PreQ1) at position 34 (anticodon wobble position) in tRNAs with GU(N) anticodons (tRNA-Asp, -Asn, -His and -Tyr). Catalysis occurs through a double-displacement mechanism. The nucleophile active site attacks the C1' of nucleotide 34 to detach the guanine base from the RNA, forming a covalent enzyme-RNA intermediate. The proton acceptor active site deprotonates the incoming PreQ1, allowing a nucleophilic attack on the C1' of the ribose to form the product. After dissociation, two additional enzymatic reactions on the tRNA convert PreQ1 to queuine (Q), resulting in the hypermodified nucleoside queuosine (7-(((4,5-cis-dihydroxy-2-cyclopenten-1-yl)amino)methyl)-7-deazaguanosine).
  Evidence for the pathway: by sequence model
